MNXR189795: 1-phosphatidyl-1D-myo-inositol-3,4-bisphosphate 4-phosphohydrolase

Reaction: 1-Phosphatidyl-1D-myo-inositol 3-phosphate (MNXM1105904) + 5 H(+) (MNXM1) + phosphate (MNXM9) = 1-Phosphatidyl-1D-myo-inositol 3,4-bisphosphate (MNXM1106034) + H2O (WATER)
Mass and charge balanced.
Compounds:
- 1-Phosphatidyl-1D-myo-inositol 3-phosphate (MNXM1105904; keggC:C04549), C11H15O16P2*2, charge -3, SMILES [*]C(=O)OC[C@H](COP(=O)([O-])O[C@@H]1[C@H](O)[C@H](OP(=O)([O-])[O-])[C@@H](O)[C@H](O)[C@H]1O)OC([*])=O
- H(+) (MNXM1; mnx:PROTON), H, charge 1, SMILES [H+]
- phosphate (MNXM9; chebi:43474), HO4P, charge -2, SMILES [H]OP(=O)([O-])[O-]
- 1-Phosphatidyl-1D-myo-inositol 3,4-bisphosphate (MNXM1106034; keggC:C11554), C11H19O19P3*2, charge 0, SMILES [*]C(=O)OC[C@H](COP(=O)(O)O[C@H]1[C@H](O)[C@@H](O)[C@H](OP(=O)(O)O)[C@@H](OP(=O)(O)O)[C@H]1O)OC([*])=O
- H2O (WATER; mnx:WATER), H2O, charge 0, SMILES [H]O[H]
EC numbers: 3.1.3.66 (phosphatidylinositol-3,4-bisphosphate 4-phosphatase)

The same reaction in each source database:
- KEGG R07299 (1-phosphatidyl-1D-myo-inositol-3,4-bisphosphate 4-phosphohydrolase): 1-Phosphatidyl-1D-myo-inositol 3,4-bisphosphate + H2O <=> 1-Phosphatidyl-1D-myo-inositol 3-phosphate + Orthophosphate
